NDUFB2 (Homo sapiens): relations recorded in Comparative Toxicogenomics Database
This database curates links between chemicals and genes. Its gene-to-gene pairs are inferred by rule, often only because both genes are linked to the same chemical, so the cited papers may not show a direct effect.

NDUFB2 has its expression controlled by INS [PMID 28628672].
NDUFB2 has its state changed by AQP7 [PMID 11972053, 32406909]; AQP9 [PMID 11972053, 19341753, 32406909]; AS3MT [PMID 28537708, 32406909]; CTSL [PMID 23968587, 32406909]; GSTO1 [PMID 16930657, 32406909]; PNP [PMID 12928150, 19248796, 32406909]; SLCO1B1 [PMID 16479312, 32406909].
NDUFB2 is affected by 17beta-estradiol [PMID 23019147]; 3-isobutyl-1-methyl-7H-xanthine [PMID 28628672]; 4,4'-sulfonyldiphenol [PMID 28628672]; 4-hydroxyphenyl retinamide [PMID 16570282]; 5-fluorouracil [PMID 34151400]; CGP 52608 [PMID 28238834]; Delta(9)-tetrahydrocannabinol [PMID 32103029]; Selenium [PMID 19244175]; Tanshinone I [PMID 15849732]; arsenite(3-) [PMID 32406909]; atrazine [PMID 22378314, 25929836]; bisphenol A [PMID 30903817]; bisphenol F [PMID 28628672]; cadmium atom [PMID 35301059]; chloropicrin [PMID 26352163]; cisplatin [PMID 27392435, 27594783]; cobalt dichloride [PMID 19376846]; copper(II) sulfate [PMID 19549813]; cyclosporin A [PMID 25562108]; dexamethasone [PMID 28628672]; dicrotophos [PMID 28302478]; doxorubicin [PMID 25896364, 26873546, 29803840]; formaldehyde [PMID 27664576]; fulvestrant [PMID 31601247]; hydralazine [PMID 17183730].
NDUFB2 is affected by hydrogen peroxide [PMID 18951874]; indometacin [PMID 28628672]; ochratoxin A [PMID 17316727]; paracetamol [PMID 25704631]; phenobarbital [PMID 19159669]; rotenone [PMID 18191903]; sodium arsenite [PMID 34032870]; tert-butyl hydroperoxide [PMID 15336504]; theophylline [PMID 18951874]; tunicamycin [PMID 22378314]; valproic acid [PMID 17183730, 25979313, 29154799].
NDUFB2 is in a complex with G3BP1; RORA.